OR51B4 (olfactory receptor, family 51, subfamily B, member 4)
Signalling relations curated in SPIKE. Organism: Homo sapiens.

Member of: Olfactory receptors-F51 (family)